Text mining of the figure suggests these Homo sapiens genes: BMP10, PIGF, ENG, VEGFA, VEGFB, PTEN, TGFBR1, SMAD2, SMAD3, SMAD5, SMAD1, SGK1, SMAD4, CDK4, CDK6

Caption: HHT occurs due to LOF mutations in ENG, ALK1, SMAD4, and, more rarely, BMP9 (respective proteins indicated with red asterisks), which are all in the same signaling pathway. On endothelial cells, BMP9 or BMP10 recruits a heterocomplex composed of two type II receptors (BMPRII or ActRIIA, which are the main type II receptors expressed on ECs, and two similar type I receptors (ALK1), and the coreceptor ENG (endoglin). Upon BMP binding, the type II receptor phosphorylates ALK1, which subsequently phosphorylates the transcription factors SMAD1/5. SMAD1/5 bind SMAD4, which is shared with the TGF-β pathway, to regulate transcription of many genes (in association with other transcription factors). BMP9 and BMP10 maintain vascular quiescence (middle panel) via repression of angiogenesis pathways (right panel). VEGF-A (red) binds to VEGFR2, which activates the ERK1/2 and P38 MAPK pathways and the PI3K/AKT/mTORC1 pathway. In turn, the PI3K/AKT/mTORC1 pathway activates the signaling cascade P70S6K/S6. VEGF can also activate the calcineurin phosphatase, which activates, via dephosphorylation, the NFAT transcription factor family. The PI3K/AKT/mTOR pathway is negatively regulated by the phosphatase PTEN, which is active when unphosphorylated. VEGF-A can also bind to VEGFR1, but this will not generate a signal. Two other members of the VEGF family, VEGF-B (yellow) and PlGF (blue), also bind to VEGFR1. BMP9 induces the expression of VEGFR1, thus inhibiting VEGF signaling. BMP9 also induces PTEN expression and phosphorylation, which inhibit AKT activity as well as the expression of SGK1 kinase, which can activate the mTORC1/P70S6K/S6 pathway. Moreover, BMP9 inhibits ERK activation and CDK4/6 kinases through not-yet-characterized mechanisms. Ang1 activates the TIE2 receptor to maintain vascular quiescence, and this pathway can be antagonized by Ang2
Paper: Hereditary hemorrhagic telangiectasia: from signaling insights to therapeutic advances. Tala Al Tabosh, et al. J Clin Invest. 2024 Feb 15;134(4). PMC10866657, F2
Pathway figure: BMP9-10/ENG/ALK1/SMAD4 signaling pathway maintains vascular quiescence by repressing angiogenic pathways
